Exploring Long Non-Coding RNAs Associated with IP3/DAG Signaling Pathway as Potential Biomarkers Involved in Mast Cell Degranulation in Chronic Spontaneous Urticaria with 2-Year Follow-Up
Exploring Long Non-Coding RNAs Associated with IP3/DAG Signaling Pathway as Potential Biomarkers Involved in Mast Cell Degranulation in Chronic Spontaneous Urticaria with 2-Year Follow-Up. Yudan Liang, et al. J Inflamm Res. 2022;15:267-283. PMC8765545, F7

KEGG pathway annotations within the vascular endothelial growth factor (VEGF) signaling pathway.

Automatic matches of the figure's words to Homo sapiens gene names (unchecked): CDC42, CASP9, BAD, MT-CO2
